Category: CD34+ progenitor cells
Organism: Homo sapiens
Source: UniProt tissue, tissue

Members (2):
1. BAALC, CCRL2